MNXR167771: reaction in the MetaNetX namespace

Reaction: (2E)-hexadecenedioyl-CoA (MNXM145713) + H2O (WATER) = (3S)-hydroxyhexadecanedioyl-CoA (MNXM146016)
Mass and charge balanced.
Compounds:
- (2E)-hexadecenedioyl-CoA (MNXM145713; chebi:77075), C37H57N7O19P3S, charge -5, SMILES CC(C)(COP(=O)([O-])OP(=O)([O-])OC[C@H]1O[C@@H](N2C=NC3=C2N=CN=C3N)[C@H](O)[C@@H]1OP(=O)([O-])[O-])[C@@H](O)C(=O)NCCC(=O)NCCSC(=O)/C=C/CCCCCCCCCCCCC(=O)[O-]
- H2O (WATER; mnx:WATER), H2O, charge 0, SMILES [H]O[H]
- (3S)-hydroxyhexadecanedioyl-CoA (MNXM146016; chebi:77080), C37H59N7O20P3S, charge -5, SMILES CC(C)(COP(=O)([O-])OP(=O)([O-])OC[C@H]1O[C@@H](N2C=NC3=C2N=CN=C3N)[C@H](O)[C@@H]1OP(=O)([O-])[O-])[C@@H](O)C(=O)NCCC(=O)NCCSC(=O)C[C@@H](O)CCCCCCCCCCCCC(=O)[O-]

The same reaction in each source database:
- Rhea 40259: (2E)-hexadecenedioyl-CoA + H2O = (3S)-hydroxyhexadecanedioyl-CoA
